Drug: Angiotensin amide (USAN)
KEGG drug D02939
Also called: Angiotensinamide (INN)

Properties
* Formula: C49H70N14O11
* Exact mass: 1030.5348
* Mol weight: 1031.17
* Type: Peptide
* Sequence: NRVYVHPF-NH2

Efficacy
* Vasoconstrictor, Angiotensin II receptor agonist

Targets
* AGTR1
* AGTR2

Pathways of the targets
* Calcium signaling pathway (hsa04020)
* Neuroactive ligand-receptor interaction (hsa04080)
* Adrenergic signaling in cardiomyocytes (hsa04261)
* Vascular smooth muscle contraction (hsa04270)
* Renin-angiotensin system (hsa04614)
* Renin secretion (hsa04924)

Classification
* Anatomical Therapeutic Chemical (ATC) classification > C CARDIOVASCULAR SYSTEM > C01 CARDIAC THERAPY > C01C CARDIAC STIMULANTS EXCL. CARDIAC GLYCOSIDES > C01CX Other cardiac stimulants > C01CX06 Angiotensinamide
* Target-based classification of drugs > G Protein-coupled receptors > Rhodopsin family > Angiotensin > AGTR1
* Target-based classification of drugs > G Protein-coupled receptors > Rhodopsin family > Angiotensin > AGTR2

Comment
* Angiotensin analog
* ATC code: C01CX06

Cross-references
* CAS: 53-73-6
* PubChem: 17397096
* LigandBox: D02939
* NIKKAJI: J213.538H
